Automatic matches of the figure's words to Homo sapiens gene names (unchecked): AKT1, AKT2, AKT3

Caption: Schematic representation of proposed intracellular signaling leading to renoprotective potential of resveratrol against hyperglycemia-mediated inflammation and mesangial cell proliferation in diabetes.
Paper: Resveratrol Prevention of Diabetic Nephropathy Is Associated with the Suppression of Renal Inflammation and Mesangial Cell Proliferation: Possible Roles of Akt/NF-κB Pathway. Feng Xu, et al. Int J Endocrinol. 2014;2014:289327. PMC3941586, F7
Pathway figure: Schematic representation of proposed intracellular signaling leading to renoprotective potential of resveratrol against hyperglycemia-mediated inflammation and mesangial cell proliferation in diabetes
